Pathway figure: rTSMS regulates functional protein synthesis and pathways
Paper: The Regenerative Effect of Trans-spinal Magnetic Stimulation After Spinal Cord Injury: Mechanisms and Pathways Underlying the Effect. C. Chalfouh, et al. Neurotherapeutics. 2020 Oct;17(4):2069-2088. PMC7851265, F3
Automatic matches of the figure's words to Homo sapiens gene names (unchecked): HLA-DRB1, STMN4, MICE, CSRP1, RHOG, BASP1, NCDN, ACTB, THY1, UCHL1, MOG, MBP, RAC1, RHOB, CDC42, PCSK1, SDHB, SLC25A4, CALR, PARK7, SOD2, GSTM1, STIP1, NME2, PPIA, PRDX3, SOD1, ANXA2, PRDX2

Caption: rTSMS regulates functional protein synthesis and pathways. (A) Workflow for quantitative proteomics and data analyses of spinal cord tissue between stimulated (rTSMS treated) and control (SCI) mice. (B) Modulation of biological functions involved in neural development and cell death from differentially regulated proteins in stimulated mice compared to controls. Analysis was performed using Ingenuity Pathway Analysis (IPA, Qiagen). Statistical significance is proposed through the calculation of p values and z-scores. (C) Functional regulatory effects of upregulated (red) or downregulated (green) proteins belonging to the different pathways associated to neural development and cell death (red arrows: activation; green arrows: inhibition; orange nut: gain of biological function; green nut: decrease of biological function)
